Automatic matches of the figure's words to Homo sapiens gene names (unchecked): TG, FASN, ACY1

Caption: Integrative view of DENV-induced metabolic alterations in hepatic cells. (A) (Step 1) Mobilization of fatty acids from LDs appears to be essential for DENV replication, as supported by the results obtained by Heaton and Randall (). Fatty acids are transported to the mitochondrial matrix, where β-oxidation works as the main energy-supplying pathway for maintaining virus replication, as we show here. (Step 2) The oxidation of the large contingent of acetyl-CoA molecules generated in β-oxidation requires tricarboxylic acid (TCA) cycle feeding with oxaloacetate. Our results support the idea of an anaplerotic role of glucose in this context, with the pyruvate molecules generated in glycolysis being converted into oxaloacetate by the pyruvate carboxylase (PC) reaction. (Step 3) Indeed, here we have shown that glucose has great importance in the oxidation of endogenous fatty acids in DENV-infected cells, which may explain the high glucose uptake and the increase in its requirement during DENV replication, as reported by Fontaine et al. (). Interestingly, those authors showed in the same work an increase in the initial intermediates of glycolysis, glucose-6-phosphate, and fructose-6-phosphate and a reduction in the final intermediates of this pathway, 3-phosphoglycerate, phosphoenolpyruvate, and lactate. (Step 4) Although Fontaine et al. () interpreted their observations to represent the result of an activation of the glycolytic pathway during infection, we propose here an alternative view for these findings: infection would activate the pentose-phosphate pathway, which not only diverts the available glycolysis intermediates to use in other reactions but also provides NADPH for the fatty acid synthesis reactions. Accordingly, glucose may also be a source of carbons in the formation of ribose-5-phosphate, an important intermediate for the synthesis of nucleic acids which is required during viral replication. (Step 5) Heaton et al. () showed that DENV NS3 recruits fatty acid synthase (FASN) to the viral replication sites, stimulating its activity and, consequently, the synthesis of fatty acids in DENV-infected hepatic cells. Fatty acid synthesis is triggered by the accumulation of citrate in the cytosol, which acts both as the carbon source for malonyl-CoA formation and as a positive regulator of acetyl-CoA carboxylase (ACC). In addition, citrate is an important negative regulator of the enzyme phosphofructokinase (PFK), causing the accumulation of the initial glycolysis intermediates (as observed by Fontaine et al. []) and favoring the glucose-6-phosphate shift toward the pentose-phosphate pathway, which generates, besides ribose-5-phosphate, NADPH, the reduced coenzyme required by FASN reactions. (Step 6) Fatty acids are required for the synthesis of either the convoluted membranes or triacylglycerols (TGs), which might be stored in LDs, culminating with hepatic steatosis, already observed in DENV infection by Leong et al. (), Lawn et al. (), and Póvoa et al. (). The accumulation of lipids in the intracellular LDs seems to reduce the production of very-low-density lipoproteins (VLDL), as already shown in the clinical studies by Cui et al. () and El-Bacha et al. (). (Step 7) Finally, here we showed that infection reduces the ability of hepatic cells to oxidize glutamine. This would be explained by the fact that this amino acid is essential for formation of glutathione, which in the reduced form (GSH) is an important antioxidant molecule. Glutamine may also be converted into other amino acids required during viral replication. The signals “+” and “-” indicate the steps that are activated and inhibited, respectively, during DENV infection, based on the literature (cited in red in the figure) or on the results presented here (highlighted by the arrows colored in green, in the case of the steps that we showed to be activated, or in red, in the case of the steps that we showed to be inhibited). (B) Proposed mechanism for the Crabtree effect. Here we found that both DENV infection and 2-DG treatment reverse the Crabtree effect in hepatic cells. Since in both cases cytoplasmic ATP-consuming reactions are stimulated (fatty acid synthesis in infection and phosphorylation of 2-DG by hexokinase after cellular treatment with this molecule), our results support the most accepted hypothesis to explain the Crabtree effect: the intense ATP synthesis during glycolysis results in a decrease in ADP availability, reducing its uptake by mitochondria, which impairs oxidative phosphorylation.
Paper: Anaplerotic Role of Glucose in the Oxidation of Endogenous Fatty Acids during Dengue Virus Infection. Lorena O. Fernandes-Siqueira, et al. mSphere. 2018 Jan-Feb;3(1):e00458-17. PMC5793041, FIG 6
Pathway figure: Integrative view of DENV-induced metabolic alterations in hepatic cells
